Type: protein
Organism: Homo sapiens

Targets:
1. [this protein] up-regulates Cullin 1-RBX1-Skp1 (complex) by binding. PMID 29142209
2. [this protein] destabilizes FXR1 by binding. PMID 29142209

Regulator: FBXO4
Identifier: Q9UKT5
Protein name: F-box only protein 4